Kinetic measurements of one enzymatic reaction
Rattus norvegicus: arginase (EC 3.5.3.1), Arg1 (P07824). Source: Rat liver arginase: kinetic mechanism, alternate substrates, and inhibitors (PMID 8031143).
  forward direction; tissue liver; rate law Random Uni Bi; pH 9, 25 °C; Vmax 0.00525 ± 0.0002333 mol s^-1 g^-1, Km(L-Argininamide) 0.0124 ± 0.0015 M, kcat/Km(L-Argininamide) 1.5e+04 ± 1000 M^-1 s^-1

Reaction: H2O + L-Argininamide <-> Urea + L-Ornithinamide (SABIO-RK)
MetaNetX Reaction: MNXR133600